Regulatory effect of H19-LncRNA in cardiomyocyte maturation
LncRNAs in Cardiomyocyte Maturation: New Window for Cardiac Regenerative Medicine. Maryam Kay, et al. Noncoding RNA. 2021 Mar;7(1):20. PMC8005985, Figure 4

Regulatory effect of H19-LncRNA in cardiomyocyte maturation. (A) H19 regulates the cardiomyocyte maturation process at different steps, including apoptosis, proliferation, hypertrophy and contraction. A. H19 physically interacts with PRC2 to suppress pro-hypertrophic NFAT signaling. (B) H19 regulates the cardiac ca2+ flux and cardiac contraction function through the H19-miR-675-CamkIIδ axis. (C,D) The regulatory function of H19 lncRNA in mitochondrial apoptotic pathway and cardiomyocyte proliferation is mediated through either H19-miR-675-Vdac1 (C) or H19-miR-19b-Sox6 (D) axis. More details are described within the text.

Text mining of the figure suggests these Homo sapiens genes: GSK3B, MIR675, VDAC1, TESC, H19, SOX6
